COG5 (SGD:S000004996)
Organism: Saccharomyces cerevisiae S288C
Type: Gene Ontology causal activity model

Annotated activities:
- COG5 has no recorded molecular function [no data found: GO_REF:0000015]
- COG5 acts in cytoplasm to vacuole targeting by the Cvt pathway [mutant phenotype: PMID 20065092]
- COG5 acts in intra-Golgi vesicle-mediated transport [mutant phenotype: PMID 11703943]
Other statements:
- COG5 (located in cytosol) [high throughput direct assay: PMID 26928762]
- COG5 (part of COG complex) [mutant phenotype: PMID 11703943]